Xamoterol
Didelphis virginiana, Comparative Toxicogenomics Database, MeSH D017307

Interactions in context:
- Xamoterol binds to and results in increased activity of ADRB1 protein (PMID 12606629)
